Relations of Homo sapiens PTPN1 in HumanCyc, through Pathway Commons
Pathway Commons derived these pairs by rule from the database's reactions. Any PMIDs belong to those reactions, and may not test the pair.

PTPN1 catalyses a step that precedes the step catalysed by SELENOO [PMID 30270044]; TPST1 [PMID 9501187]; TPST2.